Tang2020 - Estimation of transmission risk of COVID-19 and impact of public health interventions (BioModels BIOMD0000000971)

Organism: Homo sapiens; Severe acute respiratory syndrome coronavirus 2
Publication: PMID 32046137
Annotated as: DOID:0080600

Since the emergence of the first cases in Wuhan, China, the novel coronavirus (2019-nCoV) infection has been quickly spreading out to other provinces and neighboring countries. Estimation of the basic reproduction number by means of mathematical modeling can be helpful for determining the potential and severity of an outbreak and providing critical information for identifying the type of disease interventions and intensity. A deterministic compartmental model was devised based on the clinical progression of the disease, epidemiological status of the individuals, and intervention measures. The estimations based on likelihood and model analysis show that the control reproduction number may be as high as 6.47 (95% CI 5.71–7.23). Sensitivity analyses show that interventions, such as intensive contact tracing followed by quarantine and isolation, can effectively reduce the control reproduction number and transmission risk, with the effect of travel restriction adopted by Wuhan on 2019-nCoV infection in Beijing being almost equivalent to increasing quarantine by a 100 thousand baseline value. It is essential to assess how the expensive, resource-intensive measures implemented by the Chinese authorities can contribute to the prevention and control of the 2019-nCoV infection, and how long they should be maintained. Under the most restrictive measures, the outbreak is expected to peak within two weeks (since 23 January 2020) with a significant low peak value. With travel restriction (no imported exposed individuals to Beijing), the number of infected individuals in seven days will decrease by 91.14% in Beijing, compared with the scenario of no travel restriction.

Compartments: Wuhan (size 1) NCIT:C25632, NCIT:C16428

Species
- Susceptible: initial 1.1081e+07; NCIT:C171133
- Exposed: initial 105.1; NCIT:C171133
- Infected: initial 27.679; NCIT:C171133
- Asymptomatic: initial 53.539; NCIT:C171133
- Susceptible_quarantined: initial 739; NCIT:C71902; NCIT:C171133
- Exposed_quarantined: initial 1.1642; NCIT:C71902; NCIT:C171133
- Hospitalised: initial 1; NCIT:C171133; NCIT:C25179
- Recovered: initial 2

Reactions
1. Susceptible_to_Exposed: Susceptible => Exposed
   modifiers: Infected (raises the rate), Asymptomatic (raises the rate)
   rate = Wuhan * Rate_Law_for_reaction(beta, c, Susceptible, Infected, theta, Asymptomatic, q)
   NCIT:C171133
2. Susceptible_to_Susceptible_quarantined: Susceptible => Susceptible_quarantined
   modifiers: Infected (raises the rate), Asymptomatic (raises the rate)
   rate = Wuhan * Rate_Law_for_reaction_1(c, q, beta, Susceptible, Infected, theta, Asymptomatic)
   NCIT:C71902, NCIT:C171133
3. Quarantined_to_Susceptible: Susceptible_quarantined => Susceptible
   rate = Wuhan * lambda * Susceptible_quarantined
4. Exposed_to_Infected: Exposed => Infected
   rate = Wuhan * Rate_Law_for_reaction_3(sigma, rho, Exposed)
   NCIT:C171133
5. Exposed_to_Asymptomatic: Exposed => Asymptomatic
   rate = Wuhan * Rate_Law_for_reaction_4(sigma, rho, Exposed)
   NCIT:C168121, NCIT:C171133
6. Infected_to_Hospitalised: Infected => Hospitalised
   rate = Wuhan * delta_I * Infected
   NCIT:C25179, NCIT:C171133
7. Infected_to_Recovered: Infected => Recovered
   rate = Wuhan * gamma_I * Infected
   NCIT:C25746
8. Asymptomatic_to_Recovered: Asymptomatic => Recovered
   rate = Wuhan * gamma_A * Asymptomatic
   NCIT:C25746
9. Hospitalised_to_Recovered: Hospitalised => Recovered
   rate = Wuhan * gamma_H * Hospitalised
   NCIT:C25746
10. Infected_to_Deceased: Infected => (nothing)
   rate = Wuhan * alpha * Infected
   NCIT:C28554, NCIT:C171133
11. Hospitalised_to_Deceased: Hospitalised => (nothing)
   rate = Wuhan * alpha * Hospitalised
   NCIT:C28554, NCIT:C171133
12. Susceptible_to_Exposed_quarantined: Susceptible => Exposed_quarantined
   modifiers: Infected (raises the rate), Asymptomatic (raises the rate)
   rate = Wuhan * Rate_Law_for_reaction_11(beta, c, q, Susceptible, Infected, theta, Asymptomatic)
   NCIT:C71902, NCIT:C171133
13. Exposed_quarantined_to_Hospitalised: Exposed_quarantined => Hospitalised
   rate = Wuhan * delta_q * Exposed_quarantined
   NCIT:C25179, NCIT:C171133

Rules and equations
- Infected_0 = Infected + Asymptomatic

Functions
- Rate_Law_for_reaction_4(sigma, rho, E) = sigma * (1 - rho) * E
- Rate_Law_for_reaction(beta, c, S, I, theta, A, q) = beta * c * (1 - q) * S * (I + theta * A)
- Rate_Law_for_reaction_1(c, q, beta, S, I, theta, A) = c * q * (1 - beta) * S * (I + theta * A)
- Rate_Law_for_reaction_11(beta, c, q, S, I, theta, A) = beta * c * q * S * (I + theta * A)
- Rate_Law_for_reaction_3(sigma, rho, E) = sigma * rho * E

Parameters
c = 14.781; beta = 2.1011e-08; q = 1.8887e-07; sigma = 0.142857; lambda = 0.0714285; rho = 0.86834; delta_I = 0.13266; delta_q = 0.1259; gamma_I = 0.33029; gamma_A = 0.13978; gamma_H = 0.11624; alpha = 1.7826e-05
theta = 1; c_lockdown = 14.781; q_lockdown = 1.8887e-07

Events
- Lockdown: when time > 9, set c = c_lockdown, q = q_lockdown